Organism: Lachnoclostridium phytofermentans (strain ATCC 700394 / DSM 18823 / ISDg) (Clostridium phytofermentans)

Sub-pathway: L-isoleucine from 2-oxobutanoate
Step 2 of 4: Ketol-acid reductoisomerase (NADP(+)), gene ilvC (Cphy_3020), UniProt A9KQ65, EC 1.1.1.86
  (2R)-2,3-dihydroxy-3-methylbutanoate + NADP(+) = (2S)-2-acetolactate + NADPH + H(+) [RHEA:22068]
  (2R,3R)-2,3-dihydroxy-3-methylpentanoate + NADP(+) = (S)-2-ethyl-2-hydroxy-3-oxobutanoate + NADPH + H(+) [RHEA:13493]
  Cofactors: Mg(2+)
  Function: Involved in the biosynthesis of branched-chain amino acids (BCAA). Catalyzes an alkyl-migration followed by a ketol-acid reduction of (S)-2-acetolactate (S2AL) to yield (R)-2,3-dihydroxy-isovalerate. In the isomerase reaction, S2AL is rearranged via a Mg-dependent methyl migration to produce 3-hydroxy-3-methyl-2-ketobutyrate (HMKB). In the reductase reaction, this 2-ketoacid undergoes a metal-dependent reduction by NADPH to yield (R)-2,3-dihydroxy-isovalerate.
  Evidence for the pathway: by sequence model
Step 3 of 4: Dihydroxy-acid dehydratase, gene ilvD (Cphy_3348), UniProt A9KT71, EC 4.2.1.9
  (2R)-2,3-dihydroxy-3-methylbutanoate => 3-methyl-2-oxobutanoate + H2O [RHEA:24809]
  (2R,3R)-2,3-dihydroxy-3-methylpentanoate => (S)-3-methyl-2-oxopentanoate + H2O [RHEA:27694]
  Cofactors: [2Fe-2S] cluster, Mg(2+)
  Evidence for the pathway: by sequence model

Pathway: L-isoleucine biosynthesis (amino-acid biosynthesis) in Lachnoclostridium phytofermentans (strain ATCC 700394 / DSM 18823 / ISDg) (Clostridium phytofermentans).
